# L1CAM signalling
Organism: Mus musculus
Source: CellChatDB v2

Ligand -> receptor pairs (+ joins subunits):
1. L1cam -> Itgav+Itgb3 (cell-cell contact; PMID 9396761)
2. L1cam -> Itga4+Itgb7 (cell-cell contact; PMID 8557754)
3. L1cam -> L1cam (cell-cell contact; PMID 18701456)

Ligand-side genes: L1cam (Neural cell adhesion molecule L1)
Receptor genes: Itga4 (Integrin alpha-4); Itgav (Integrin alpha-V); Itgb3 (Integrin beta-3); Itgb7 (Integrin beta-7); L1cam (Neural cell adhesion molecule L1)